# EML3 (EMAP like 3)

Organism: Homo sapiens
Source: PhosphoSitePlus regulatory sites

Modified sites with a known effect (1):
- T881 phosphorylation: GAGPAPAtPSRTPSL | function: molecular association, regulation | process: cell cycle regulation; chromatin organization, altered; cytoskeletal reorganization | protein binding: TUBG1 (induced); HAUS6 (induced); HAUS8 (induced) | note: important for EML3 interaction with Augmin and gamma-TuRC complexes and leads to microtubule nucleation and mitotic spindle assembly | PMID 30723163

UniProt: Q32P44
